iIS312_Trypomastigote: *Pentose and Glucuronate Interconversions
Organism: Trypanosoma cruzi Dm28c
1 reaction and 1 gene.

reaction | equation | compartment | EC | gene rule | PMID
RBLKg: L-ribulokinase (L-ribulose) | ATP C10H12N5O13P3 + L-Ribulose => ADP C10H12N5O10P2 + H+ + L-Ribulose 5-phosphate | peroxisome/glyoxysome | - | TCDM_01240 | - Closed in the default model.